# lupan-3beta,20-diol synthase
EC 4.2.1.128
Class: Lyases > Carbon-oxygen lyases > Hydro-lyases
Systematic name: (3S)-2,3-epoxy-2,3-dihydrosqualene hydro-lyase (lupan-3beta,20-diol-forming)
Also called: LUP1 (gene name)

Reaction:
- lupan-3beta,20-diol = (3S)-2,3-epoxy-2,3-dihydrosqualene + H2O

Reactions in KEGG:
- Lupan-3beta,20-diol <=> (S)-2,3-Epoxysqualene + H2O (R09743)

Substrates:
- lupan-3beta,20-diol

Products:
- (3S)-2,3-epoxy-2,3-dihydrosqualene; H2O

Pathways:
- Sesquiterpenoid and triterpenoid biosynthesis (map00909)

Comment:
- The reaction occurs in the reverse direction. The recombinant enzyme from Arabidopsis thaliana gives a 1:1 mixture of lupeol and lupan-3beta,20-diol with small amounts of beta-amyrin, germanicol, taraxasterol and psi-taraxasterol. See EC 5.4.99.41 (lupeol synthase).

Orthologs:
- lupeol synthase 1 (LUP1, K15816): Arabidopsis LUP1

History:
- EC 4.2.1.128 created 2011

References:
- Segura MJ et al. Arabidopsis thaliana LUP1 converts oxidosqualene to multiple triterpene alcohols  and a triterpene diol. Org Lett 2:2257-9 (2000) PMID:10930257
- Kushiro T et al. Stereochemical course in water addition during LUP1-catalyzed triterpene cyclization. Org Lett 8:5589-92 (2006) PMID:17107079
